EC 1.1.3.6: cholesterol oxidase (BRENDA) (part 8 of 11)
Reaction: cholesterol + O2 = cholest-5-en-3-one + H2O2

Variants (continued):
- N485D (the kcat of N485D is diminished about 650times compared with that of wild type, while the apparent Km value is minimally affected. For the N485D mutant, pH 5.1results in a 20fold increase in the rate of oxidation compared with that at pH 7.0); Streptomyces sp. [Lyubimov 2009]
- N485L (the kcat of N485D is diminished about 1110times compared with that of wild type, while the apparent Km value is minimally affected); Streptomyces sp. [Lyubimov 2009]
- P357N (specific activity is similar to that of the wild-type enzyme); Streptomyces sp. [Toyama 2002]
- Q286R (specific activity is similar to that of the wild-type enzyme); Streptomyces sp. [Toyama 2002]
- R135H (random mutagenesis); Streptomyces sp. [Nishiya 1997]
- S103T (random mutagenesis); Streptomyces sp. [Nishiya 1997]
- S153C/A205C/S312C/T435C (kcat/KM is 1.4fold higher than wild-type value); Streptomyces sp. SA-COO [Gadbery 2018]
- S279R (mutant enzyme without activity on cholesterol and pregnenolone); Streptomyces sp. [Toyama 2002]
- S379D (mutant enzyme without activity on cholesterol and pregnenolone); Streptomyces sp. [Toyama 2002]
- S379T (specific activity is similar to that of the wild-type enzyme); Streptomyces sp. [Toyama 2002]
- T168C/A276C (kcat/KM is 1.5fold lower than wild-type value); Streptomyces sp. SA-COO [Gadbery 2018]
- V121A (random mutagenesis); Streptomyces sp. [Nishiya 1997]
- V124A (site-directed mutagenesis, the dehydrogenase/oxidase ratio is 30fold increased compared with the ratio for the wild-type enzyme); Streptomyces sp. [Kojima 2013]
- V145E (random mutagenesis); Streptomyces sp. [Nishiya 1997]
- V145Q (specific activity is similar to that of the wild-type enzyme); Streptomyces sp. [Toyama 2002]
- V191A (site-directed mutagenesis, the mutant enzymes shows a significant decrease in its oxidase activity, but shows increased dehydrogenase activity. The dehydrogenase/oxidase ratio of Val191Ala is more than 150%, which is a 408fold increase compared with the ratio for the wild-type enzyme, substrate inhibition with cholesterol); Streptomyces sp. [Kojima 2013]
- V64C (mutation increases the binding free energy between the mutant enzyme (PsChO) and cholesterol and might cause the movement of loops L56-P77, K45-P49 and L350-E354 at active site. Improved activities toward cholestane skeleton substrates. 50% higher activities toward cholesterol when compared with that of the wild-type enzyme); Pimelobacter simplex [Qin 2017b]
- V64I (improved activities toward cholestane skeleton substrates. Improved activity toward beta-sitosterol, dehydroepiandrosterone, pregnenolone and stigmasterol); Pimelobacter simplex [Qin 2017b]
- V64L (improved activities toward cholestane skeleton substrates. Improved activity toward beta-sitosterol, dehydroepiandrosterone, pregnenolone and stigmasterol); Pimelobacter simplex [Qin 2017b]
- Y446A (site-directed mutagenesis, the dehydrogenase/oxidase ratio is 3fold increased compared with the ratio for the wild-type enzyme); Streptomyces sp. [Kojima 2013]

Subunits:
- native cholesterol oxidase is composed of 39% alpha-helix, 40% beta-sheet, and 20% random coil, while the non-tagged enzyme is composed of 40% alpha-helix, 35% beta-sheet, and 24% random coil. In contrast, the N-terminally His-tagged enzyme is composed of 45% alpha-helix, 29% beta-sheet, and 25% random coil, and the C-terminally His-tagged enzyme is composed of 55% alpha-helix, 16% beta-sheet, and 28% random coil; Brevibacterium sp. [Xin 2011]
- the overall enzyme structure comprises two domains, the FAD binding domain and the substrate binding domain, structure comparisons; Chryseobacterium gleum [Reiss 2014]
- x * 46000, SDS-PAGE; Streptomyces aegyptia [El-Naggar 2017]
- x * 48000, SDS-PAGE; Streptomyces sp. AKHSS [Alapati 2020]
- x * 50000, SDS-PAGE; Pleurotus ostreatus [Mahmoud 2007]
- x * 55000, SDS-PAGE; Streptomyces natalensis, Streptomyces parvus, Bordetella sp. [Mendes 2007, Praveen 2011, Lin 2010]
- x * 55000, wild-type and mutant enzymes V145Q, V145E, S379A and S379V, SDS-PAGE; Streptomyces sp. [Toyama 2002]
- x * 57900, recombinant His-tagged isozyme ChoM2, SDS-PAGE x * 55700, recombinant His-tagged isozyme ChoM2 lacking the signal peptide, SDS-PAGE; Mycolicibacterium neoaurum [Yao 2013]
- x * 58800, recombinant His-tagged isoyzme ChoM2, SDS-PAGE; Mycolicibacterium neoaurum [Shao 2015]
- x * 60000, SDS-PAGE; Rhodococcus equi, Enterococcus hirae, Rhodococcus sp. [MacLachlan 2000, Yehia 2015, Kasabe 2015]
- x * 62000, SDS-PAGE; Streptomyces sp. [Niwas 2013]
- x * 64100, recombinant His-tagged isoyzme ChoM1, SDS-PAGE; Mycolicibacterium neoaurum [Shao 2015]
- x * 64300, recombinant His-tagged isozyme ChoM1, SDS-PAGE; Mycolicibacterium neoaurum [Yao 2013]
- x * 65344, mass spectrometric analysis; Pseudomonas aeruginosa [Doukyu 2015]
- monomer (1 * 36000, enzyme CO1, SDS-PAGE); Bacillus sp. (in: Bacteria) [Rhee 2002]
- monomer (1 * 37000, enzyme CO2, SDS-PAGE); Bacillus sp. (in: Bacteria) [Rhee 2002]
- monomer (1 * 53000, SDS-PAGE); Schizophyllum commune, Streptomyces hygroscopicus [Fukuyama 1979, Gadda 1997]
- monomer (1 * 55000, SDS-PAGE); Brevibacterium sterolicum [Gadda 1997]
- monomer (1 * 56000, SDS-PAGE); Pseudomonas sp. [Lee 1989]
- monomer (1 * 58000, SDS-PAGE); gamma proteobacterium Y-134 [Isobe 2003b]
- monomer (1 x 60400, about, recombinant N-terminally His-tagged enzyme, sequence calculation, 1 * 60000, recombinant N-terminally His-tagged enzyme, SDS-PAGE); Chryseobacterium gleum [Reiss 2014]
- monomer (structural determinants of the enzymes' stability); Brevibacterium sterolicum [Caldinelli 2005]
- pentamer (5 * 21500, SDS-PAGE); Bacillus subtilis [Kumari 2016]

Molecular weight:
- 105000 Da (native PAGE); Bacillus subtilis [Kumari 2016]
- 30000 Da (gel filtration); Streptomyces violascens [Tomioka 1976]
- 32500 Da (gel filtration, sedimentation equilibrium); Brevibacterium sterolicum [Uwajima 1974, Uwajima 1978]
- 36000 Da (1 * 36000, enzyme CO1, SDS-PAGE); Bacillus sp. (in: Bacteria) [Rhee 2002]
- 37000 Da (1 * 37000, enzyme CO2, SDS-PAGE); Bacillus sp. (in: Bacteria) [Rhee 2002]
- 42840 Da (electron-spray ionization mass spectrometry); Streptomyces sp. AKHSS [Alapati 2020]
- 45000 Da (gel filtration); Streptomyces hygroscopicus [Gadda 1997]
- 46000 Da (SDS-PAGE); Streptomyces aegyptia [El-Naggar 2017]
- 46500 Da (cholesterol oxidase II, gel filtration); Brevibacterium sterolicum [Fujishiro 2002]
- 48000 Da (SDS-PAGE); Streptomyces sp. AKHSS [Alapati 2020]
- 48000 Da (gel filtration); Brevibacterium sterolicum [Gadda 1997]
- 50000 Da (x * 50000, SDS-PAGE); Pleurotus ostreatus [Mahmoud 2007]
- 53000 Da; Schizophyllum commune [Doukyu 2009]
- 53000 Da (1 * 53000, SDS-PAGE); Streptomyces hygroscopicus [Gadda 1997]
- 53000 Da (SDS-PAGE, sedimentation equilibrium, amino acid analysis); Schizophyllum commune [Fukuyama 1979]
- 55000 Da; Streptomyces sp., Brevibacterium sterolicum [Doukyu 2009]
- 55000 Da (1 * 55000, SDS-PAGE); Brevibacterium sterolicum [Gadda 1997]
- 55000 Da (SDS-PAGE); Rhodococcus sp. [Ghasemian 2009]
- 55000 Da (x * 55000, SDS-PAGE); Streptomyces natalensis, Streptomyces parvus, Bordetella sp. [Mendes 2007, Praveen 2011, Lin 2010]
- 55000 Da (x * 55000, wild-type and mutant enzymes V145Q, V145E, S379A and S379V, SDS-PAGE); Streptomyces sp. [Toyama 2002]
- 55700 Da (x * 57900, recombinant His-tagged isozyme ChoM2, SDS-PAGE x * 55700, recombinant His-tagged isozyme ChoM2 lacking the signal peptide, SDS-PAGE); Mycolicibacterium neoaurum [Yao 2013]
- 56000 Da; Pseudomonas sp., Streptoverticillium cholesterolieum [Doukyu 2009]
- 56000 Da (SDS-PAGE, gel filtration); Pseudomonas sp. [Lee 1989]
- 57000 Da; Pimelobacter simplex, Corynebacterium cholesterolicum [Doukyu 2009]
- 57900 Da (x * 57900, recombinant His-tagged isozyme ChoM2, SDS-PAGE x * 55700, recombinant His-tagged isozyme ChoM2 lacking the signal peptide, SDS-PAGE); Mycolicibacterium neoaurum [Yao 2013]
- 58000 Da; uncultured Gammaproteobacteria bacterium, Streptomyces sp., Chromobacterium sp. [Doukyu 2009]
- 58000 Da (gel filtration); gamma proteobacterium Y-134 [Isobe 2003b]
- 58900 Da (calculated from amino acid sequence); Streptomyces virginiae [Li 2010]
- 59000 Da (SDS-PAGE); Streptomyces virginiae [Li 2010]
- 59000 Da (reducing and denaturing SDS-PAGE); Castellaniella sp. [Devi 2020]
- 60000 Da; Streptomyces fradiae, Burkholderia cepacia [Doukyu 2009]
- 60000 Da (x * 60000, SDS-PAGE); Rhodococcus equi [MacLachlan 2000]
- 62000 Da (x * 62000, SDS-PAGE); Streptomyces sp. [Niwas 2013]
- 63000 Da; Arthrobacter sp. [Doukyu 2009]
- 63300 Da (calculated from amino acid sequence); Rhodococcus sp. [Fernandez de Las Heras 2011]
- 64300 Da (x * 64300, recombinant His-tagged isozyme ChoM1, SDS-PAGE); Mycolicibacterium neoaurum [Yao 2013]
- 65100 Da (analytical ultracentrifugation); Pseudomonas sp. [Cheillan 1989]
- 85000 Da (recombinant N-terminally His-tagged enzyme, gel filtration); Chryseobacterium gleum [Reiss 2014]

pH optimum:
- 4-5; Schizophyllum commune [Fukuyama 1979]
- 5; Schizophyllum commune [Doukyu 2009]
- 5.5-6; gamma proteobacterium Y-134 [Isobe 2003b]
- 6; Chromobacterium sp. DS1 [Fazaeli 2019]
- 6 (immobilized enzyme on oxygen electrode); Brevibacterium sterolicum [Basu 2006]
- 6 (reaction with cholesterol, enzyme CO2); Bacillus sp. (in: Bacteria) [Rhee 2002]
- 6 (wild-type, S103T, V121A and R135H mutants); Streptomyces sp. [Nishiya 1997]
- 6-7 (the enzyme activity retains more than 95% of its maximal activity within the pH range of 6-7 at 25°C); Streptomyces sp. SA-COO [Fazaeli 2018]
- 6-8 (extracellular enzyme); Rhodococcus equi [Johnson 1991]
- 6-8.2 (membrane bound enzyme); Rhodococcus sp. [MacLachlan 2000]
- 6.5; gamma proteobacterium Y-134, uncultured Gammaproteobacteria bacterium [Isobe 2003a, Doukyu 2009]
- 6.5 (cholesterol oxidase II); Brevibacterium sterolicum [Fujishiro 2002]
- 6.5 (reaction with cholesterol, enzyme CO1); Bacillus sp. (in: Bacteria) [Rhee 2002]
- 6.5-7; Streptomyces sp. [Doukyu 2009]
- 6.75; Chryseobacterium gleum [Reiss 2014]
- 6.8-8; Burkholderia cepacia [Doukyu 2009]
- 6.8-8 (strain ST-200); Pseudomonas sp. [Doukyu 1998]
- 7; Nocardia rhodochrous, Pseudomonas sp., Pleurotus ostreatus, Chromobacterium sp. DS-1, Nocardia sp., Streptomyces fradiae, Streptomyces violascens, Streptomyces sp., Rhodococcus sp., Brevibacterium sp., Bordetella sp., Streptomyces aegyptia, Rhodococcus erythropolis, Streptomyces rimosus [Cheetham 1982, Lee 1989, Mahmoud 2007, Doukyu 2008, Doukyu 2009, Ghasemian 2009, Xin 2011, Lin 2010, Niwas 2013, El-Naggar 2017, Doukyu 2020, Srivastava 2018]
- 7 (assay at); Streptomyces sp. [Kojima 2013]
- 7 (cholesterol oxidase I); Brevibacterium sterolicum [Fujishiro 2002]
- 7 (native and enzyme immobilized on polyacrylonitrile hollow fibers); Pseudomonas sp. [Lin 2003]
- 7-7.5; Corynebacterium cholesterolicum, Chromobacterium sp., Streptoverticillium cholesterolieum [Doukyu 2009]
- 7-7.5 (extracellular enzyme); Rhodococcus sp. [MacLachlan 2000]
- 7.2; Streptomyces parvus [Praveen 2011]
- 7.5; Brevibacterium sterolicum, Streptomyces violascens, Pimelobacter simplex, Streptomyces virginiae, Bacillus subtilis, Rhodococcus sp., Pseudomonas aeruginosa, Mycolicibacterium neoaurum [Uwajima 1974, Tomioka 1976, Uwajima 1978, Liu 1988, Doukyu 2009, Li 2010, Kumari 2016, Kaur 2015, Doukyu 2015, Shao 2015, Qin 2017a, Qin 2017b]
- 7.5 (V145E mutant); Streptomyces sp. [Nishiya 1997]
- 7.5 (assay at); Pimelobacter simplex, Brevibacterium sterolicum, Mycolicibacterium neoaurum [Chen 2006, Caldinelli 2005, Yao 2013]
- 7.5 (enzyme after micellization); Nocardia erythropolis [Bru 1989]
- 7.5 (silk mat-immobilized enzyme); Pseudomonas fluorescens [Saxena 2010]
- 7.5-8.5; Arthrobacter sp. [Doukyu 2009]
- 7.8; Enterococcus hirae [Yehia 2015]
- 8; Rhodococcus equi, Rhodococcus sp., Castellaniella sp. [Doukyu 2009, Kasabe 2015, Devi 2020]
- 8 (membrane-bound enzyme); Rhodococcus equi [Johnson 1991]
- 9; Streptomyces sp. AKHSS [Alapati 2020]

pH range:
- pH-dependencies of native and recombinant non-tagged or His-tagged enzyme is similar, overview; Brevibacterium sp. [Xin 2011]
- 3-13 (activity range, profile overview); Rhodococcus sp. [Kasabe 2015]
- 4-10 (activity range); Bordetella sp. [Lin 2010]
- 4-10 (activity range, profile overview); Streptomyces sp. [Niwas 2013]
- 4-7.5 (the activity increases with increasing pH value from 4.0 to 7.5 and then declines as pH increases further); Pseudomonas fluorescens [Saxena 2010]
- 4-8 (pH 4.0: native enzyme showes about 40% of maximal activity, enzyme immobilized on polyacrylonitrile hollow fibers shows about 65% of maximal activity, pH 8.0: native enzyme showes about 60% of maximal activity, enzyme immobilized on polyacrylonitrile hollow fibers shows about 85% of maximal activity); Pseudomonas sp. [Lin 2003]
- 4.5-8 (about 50% of maximal activity at pH 4.5, about 90% of maximal activity at pH 8); Nocardia rhodochrous [Cheetham 1982]
- 5-11 (activity range); Brevibacterium sp. [Xin 2011]
- 5-6.5 (pH 5.0: about 90% of maximal activity, pH 6.5: about 60% of maximal activity, pH 7.0: about 20% of maximal activity); gamma proteobacterium Y-134 [Isobe 2003b]
- 5-7.5 (pH 5.0: about 70% of maximal activity, pH 7.5: about 30% of maximal activity); gamma proteobacterium Y-134 [Isobe 2003a]
- 5-8 (pH 5.0: about 45% of maximal activity, pH 8.0: about 40% of maximal activity); Chromobacterium sp. DS1 [Fazaeli 2019]
- 5-8 (pH 5: 78% of maximal activity, pH 8.0: 75% of maximal activity, reaction with cholestero, enzyme CO2); Bacillus sp. (in: Bacteria) [Rhee 2002]
- 5-8.5 (pH 5.0: about 75% of maximalm acttivity, pH 8.5: about 60% of maximal activity, cholesterol oxidase II); Brevibacterium sterolicum [Fujishiro 2002]
- 5-8.5 (strain ST-200); Pseudomonas sp. [Doukyu 1998]
- 5-9 (33% of maximal activity at pH 5.0 and pH 9.0); Pseudomonas sp. [Lee 1989]
- 5-9 (more than 75% of the maximal activity is retained over the pH range of 5.0-9.0); Pimelobacter simplex [Qin 2017b]
- 5-9 (pH 5: 83% of maximal activity, pH 9.0: 77% of maximal activity, reaction with cholesterol, enzyme CO1); Bacillus sp. (in: Bacteria) [Rhee 2002]
- 5-9.5 (about 50% of maximal activity at pH 5 and 9.5); Brevibacterium sterolicum [Uwajima 1974]
- 5-9.5 (pH 5.0: about 50% of maximal activity, pH 9.5: about 40% of maximal activity); Castellaniella sp. [Devi 2020]
- 5.5-8 (relative high activities in a broad pH range of 6.0-8.0, however activity rapidly declines under pH 5.5); Rhodococcus sp. [Ghasemian 2009]
- 5.5-8.5 (pH 5.5: about 50% of maximal activity, pH 8.5: about 40% of maximal activity, cholesterol oxidase I); Brevibacterium sterolicum [Fujishiro 2002]
- 5.5-8.5 (pH 5.5: about 50% of maximal activity, pH 8.5: about 55% of maximal activity); Rhodococcus erythropolis [Doukyu 2020]
- 5.5-8.5 (pH 5.5: about 60% of maximal activity, pH 8.5: about 65% of maximal activity); Rhodococcus erythropolis [Doukyu 2020]
- 6-7 (the enzyme activity retains more than 95% of its maximal activity within the pH range of 6-7 at 25°C); Streptomyces sp. SA-COO [Fazaeli 2018]
- 6-8 (wild-type, S103T, V121A, R135H and V145E mutants); Streptomyces sp. [Nishiya 1997]
- 6-9 (pH 6.0: about 20% of maximal activity, pH 9.0: about 55% of maximal activity); Streptomyces aegyptia [El-Naggar 2017]
- 6-9 (pH 6.0: about 50% of maximal activity, pH 9.0: about 40% of maximal activity); Streptomyces rimosus [Srivastava 2018]
- 6-9.5 (inducible enzyme, 80% of maximal activity at pH 6.0, 50% at pH 9.5, constitutive enzyme, 70% of maximal activity at pH 6.0, 50% at pH 9.5); Pimelobacter simplex [Liu 1988]
- 6-9.5 (pH 6.0: about 65% of maximal activity, pH 9.5: about 60% of maximal activcity); Chromobacterium sp. DS-1 [Doukyu 2008]
- 6.5-8.5 (activity range, profile overview); Bacillus subtilis [Kumari 2016]
- 6.5-9 (ChoL retains more than 80% activity in the pH range 6.5-9.0); Streptomyces virginiae [Li 2010]
- 6.5-9 (pH 6.5: about 50% of maximal activity, pH 9.0: about 50% of maximal activity); Pimelobacter simplex [Qin 2017a]
- 6.5-9 (strong decrease in enzyme activity above); Mycobacterium sp. [Stadman 1953]

Temperature optimum:
- 20 °C (enzyme immobilized on polyacrylonitrile hollow fibers); Pseudomonas sp. [Lin 2003]
- 22 °C (assay at room temperature); Streptomyces sp. [Kojima 2013]
- 25 °C; Pimelobacter simplex [Qin 2017b]
- 25 °C (assay at); Brevibacterium sterolicum [Caldinelli 2005]
- 25 °C (immobilized enzyme on oxygen electrode); Brevibacterium sterolicum [Basu 2006]
- 30 °C; Nocardia rhodochrous, Pimelobacter simplex [Cheetham 1982, Doukyu 2009, Qin 2017a]
- 30 °C (assay at); Pimelobacter simplex [Chen 2006]
- 30 °C (silk mat-immobilized enzyme); Pseudomonas fluorescens [Saxena 2010]
- 35 °C; Chryseobacterium gleum, Rhodococcus sp. [Reiss 2014, Kaur 2015]
- 35-40 °C; Brevibacterium sp. [Xin 2011]
- 37 °C; Bordetella sp., Streptomyces sp., Bacillus subtilis, Rhodococcus sp., Streptomyces aegyptia [Lin 2010, Niwas 2013, Kumari 2016, Kasabe 2015, El-Naggar 2017]
- 37 °C (assay at); Mycolicibacterium neoaurum, Streptomyces sp. NCIM 5500 [Yao 2013, Pathak 2015]
- 40 °C; Rhodococcus equi, Enterococcus hirae, Mycolicibacterium neoaurum, Castellaniella sp., Streptomyces rimosus [Johnson 1991, Doukyu 2009, Yehia 2015, Shao 2015, Devi 2020, Srivastava 2018]
- 40 °C (enzyme after micellization); Nocardia erythropolis [Bru 1989]
- 40 °C (reaction with cholesterol, enzyme CO2); Bacillus sp. (in: Bacteria) [Rhee 2002]
- 40-42 °C; Corynebacterium cholesterolicum [Doukyu 2009]
- 40-50 °C; Arthrobacter sp. [Doukyu 2009]
- 45 °C; Streptomyces virginiae, Rhodococcus erythropolis [Li 2010, Doukyu 2020]
- 45-50 °C; Streptomyces sp. [Doukyu 2009]
- 50 °C; Streptomyces violascens, Pimelobacter simplex, gamma proteobacterium Y-134, Brevibacterium sterolicum, Rhodococcus sp., Streptomyces parvus [Tomioka 1976, Liu 1988, Isobe 2003a, Doukyu 2009, Ghasemian 2009, Praveen 2011]
- 55 °C; Rhodococcus erythropolis [Doukyu 2020]
- 55 °C (cholesterol oxidase II); Brevibacterium sterolicum [Fujishiro 2002]
- 60 °C; Pleurotus ostreatus, Burkholderia cepacia, Streptomyces sp. SA-COO [Mahmoud 2007, Doukyu 2009, Fazaeli 2018]
- 60 °C (reaction with cholesterol, enzyme CO1); Bacillus sp. (in: Bacteria) [Rhee 2002]
- 60 °C (strain ST-200); Pseudomonas sp. [Doukyu 1998]
- 60 °C (wild-type and S103T, V121A, R135H and V145E mutants); Streptomyces sp. [Nishiya 1997]
- 65 °C; Chromobacterium sp. DS-1, Chromobacterium sp. [Doukyu 2008, Doukyu 2009]
- 70 °C; Streptomyces fradiae, Pseudomonas aeruginosa, Chromobacterium sp. DS1 [Doukyu 2009, Doukyu 2015, Fazaeli 2019]

Temperature range:
- 10-80 °C (about 25% of maximal activity at 10°C and 80°C); Streptomyces violascens [Tomioka 1976]
- 13-44 °C (about 50% of maximal activity at 13°C and 44°C); Nocardia rhodochrous [Cheetham 1982]
- 15-55 °C (activity range, profile overview); Rhodococcus sp. [Kasabe 2015]
- 20-50 °C (20°C: about 45% of maximal activity, 50°C: about 35% of maximal activity); Streptomyces rimosus [Srivastava 2018]
- 20-60 °C (activity range, profile overview); Streptomyces sp. [Niwas 2013]
- 20-70 °C (about 50% of maximal activity at 20°C and 70°C); Streptomyces violascens [Tomioka 1976]
- 25-45 °C (25°C: about 85% of maximal activity, 45°C: about 40% of maximal activity); Pimelobacter simplex [Qin 2017a]
- 25-45 °C (the oxygen depletion rate is increased with increasing temperature from 25°C to 40°C but it decreases sharply as the temperature increases further to 45°C); Pseudomonas fluorescens [Saxena 2010]
- 25-50 °C (25°C: about % of maximal activity, 50°C: about 60% of maximal activity); Streptomyces aegyptia [El-Naggar 2017]
- 25-50 °C (25°C: about 70% of maximal activity, 50°C: about 55% of maximal activity); Castellaniella sp. [Devi 2020]
- 30-50 °C (30°C: about 60% of maximal activity, 50°C: about 60% of maximal activity); Rhodococcus erythropolis [Doukyu 2020]
- 30-50 °C (activity range, profile overview); Bacillus subtilis [Kumari 2016]
- 30-55 °C (30°C: about 65% of maximal activity, 55°C: about 60% of maximal activity, reaction with cholesterol, enzyme CO2); Bacillus sp. (in: Bacteria) [Rhee 2002]
- 30-70 °C (30°C: about 85% of maximal activity, 70°C: about 80% of maximal activity); gamma proteobacterium Y-134 [Isobe 2003a]
- 30-80 °C (30°C: about 42% of maximal activity, 80°C: about 24% of maximal activity); Streptomyces sp. SA-COO [Fazaeli 2018]
- 33-60 °C (constitutive enzyme, 50% of maximal activity at 33°C, 70% at 60°C, inducible enzyme, 50% of maximal activity at 33°C and 60°C); Pimelobacter simplex [Liu 1988]
- 35-48 °C (ChoL retains more than 80% activity in the temperature range 35-48°C); Streptomyces virginiae [Li 2010]
- 35-75 °C (about 50% of maximal activity at 35°C and at 75°C, reaction with cholesterol, enzyme CO1); Bacillus sp. (in: Bacteria) [Rhee 2002]
- 4-50 °C (4°C: 84% of maximal activity, 50°C: about 50% of maximal activity); Pseudomonas sp. [Lin 2003]
- 40-60 °C (40°C: about 40% of maximal activity, 60°C: about 80% of maximal activity); Rhodococcus erythropolis [Doukyu 2020]
- 40-70 °C (the enzyme activity retains more than 60% of its activity at the temperatures from 40°C to 70°C); Streptomyces sp. SA-COO [Fazaeli 2018]
- 40-80 °C (40°C: about 50% of maximal activity, 80°C: about 70% of maximal activity); Chromobacterium sp. DS1 [Fazaeli 2019]
- 40-80 °C (40°C: about 70% of maximal activity, 80°C: about 40% of maximal activity); Chromobacterium sp. DS-1 [Doukyu 2008]

References:
[Cheetham 1982] Cheetham, P.S.J.; Dunnill, P.; Lilly, M.D. The characterization and interconversion of three forms of cholesterol oxidase extracted from Nocardia rhodochrous (1982), Biochem. J., 201, 515-521.
[Uwajima 1974] Uwajima, T.; Yagi, H.; Terado, O. Properties of crystalline 3beta-hydroxysteroid oxidase of Brevibacterium sterolicum (1974), Agric. Biol. Chem., 38, 1149-1156.
[Tomioka 1976] Tomioka, H.; Kagawa, M.; Nakamura, S. Some enzymatic properties of 3beta-hydroxysteroid oxidase produced by Streptomyces violascens (1976), J. Biochem., 79, 903-915.
[Uwajima 1978] Uwajima, T.; Terada, O. On the kinetics of cholesterol oxidase from Brevibacterium sterolicum in the presence of detergents (1978), Agric. Biol. Chem., 42, 1453-1454.
[Fukuyama 1979] Fukuyama, M.; Miyake, Y. Purification and some properties of cholesterol oxidase from Schizophyllum commune with covalently bound flavin (1979), J. Biochem., 85, 1183-1193.
[Liu 1988] Liu, W.H.; Meng, M.H.; Chen, K.S. Purification and some properties of cholesterol oxidases produced by an inducible and a constitutive mutant of Arthrobacter simplex (1988), Agric. Biol. Chem., 52, 413-418.
[Lee 1989] Lee, S.; Rhee, H.; Tae, W.; Shin, J.; Park, B. Purification and characterization of cholesterol oxidase from Pseudomonas sp. and taxonomic study of the strain (1989), Appl. Microbiol. Biotechnol., 31, 542-546.
[Cheillan 1989] Cheillan, F.; Lafont, H.; Termine, E.; Fernandez, F.; Sauve, P.; Lesgards, G. Molecular characteristics of the cholesterol oxidase and factors influencing its activity (1989), Biochim. Biophys. Acta, 999, 233-238.
[Bru 1989] Bru, R.; Sanchez-Ferrer, A.; Garcia-Carmona, F. Characterization of cholesterol oxidase activity in AOT-isooctane reverse micelles and its dependence on micelle size (1989), Biotechnol. Lett., 11, 237-242.
[Johnson 1991] Johnson, T.L.; Somkuti, G.A. Isolation of cholesterol oxidases from Rhodococcus equi ATCC 33706 (1991), Biotechnol. Appl. Biochem., 13, 196-204.
[Stadman 1953] Stadman, T.C.; Cherkes, A.; Anfinsen, C.B. Studies on the microbiological degradation of cholesterol (1953), J. Biol. Chem., 206, 511-523.
[Nishiya 1997] Nishiya, Y.; Harada, N.; Teshima, S-i.; Yamahita, M.; Fuji, I.; Hirayama, N.; Murooka, Y. Improvement of thermal stability of Streptomyces cholesterol oxidase by random mutagenesis and a structural interpretation (1997), Protein Eng., 10, 231-235.
[Gadda 1997] Gadda, G.; Wels, G.; Pollegioni, L.; Zucchelli, S.; Amrosius, D.; Pilone, M.S.; Ghisla, S. Characterization of cholesterol oxidase from Streptomyces hygroscopicus and Brevibacterium sterolicum (1997), Eur. J. Biochem., 250, 369-376.
[MacLachlan 2000] MacLachlan, J.; Wotherspoon, A.T.L.; Ansell, R.O.; Brooks, C.J.W. Cholesterol oxidase: sources, physical properties and analytical applications (2000), J. Steroid Biochem. Mol. Biol., 72, 169-195.
[Doukyu 1998] Doukyu, N.; Aono, R. Purification of extracellular cholesterol oxidase with high activity in the presence of organic solvents from Pseudomonas sp. strain ST-200 (1998), Appl. Environ. Microbiol., 64, 1929-1932.
[Rhee 2002] Rhee, C.H.; Kim, K.P.; Park, H.D. Two novel extracellular cholesterol oxidases of Bacillus sp. isolated from fermented flatfish (2002), Biotechnol. Lett., 24, 1385-1389.
[Lin 2003] Lin, C.C.; Yang, M.C. Cholesterol oxidation using hollow fiber dialyzer immobilized with cholesterol oxidase: preparation and properties (2003), Biotechnol. Prog., 19, 361-364.
[Fujishiro 2002] Fujishiro, K.; Uchida, H.; Shimokawa, K.; Nakano, M.; Sano, F.; Ohta, T.; Kayahara, N.; Aisaka, K.; Uwajima, T. Purification and properties of a new Brevibacterium sterolicum cholesterol oxidase produced by E. coli MM294/pnH10 (2002), FEMS Microbiol. Lett., 215, 243-248.
[Isobe 2003a] Isobe, K.; Shoji, K.; Nakanishi, Y.; Yokoe, M.; Wakao, N. Purification and some properties of cholesterol oxidase stable in detergents from gamma-Proteobacterium Y-134 (2003), J. Biosci. Bioeng., 95, 257-263.
[Isobe 2003b] Isobe, K.; Mori, N.; Wakao, N. The second cholesterol oxidase produced by gamma-Proteobacterium Y-134 (2003), J. Biosci. Bioeng., 96, 257-261.
[Toyama 2002] Toyama, M.; Yamashita, M.; Yoneda, M.; Zaborowski, A.; Nagato, M.; Ono, H.; Hirayama, N.; Murooka, Y. Alteration of substrate specificity of cholesterol oxidase from Streptomyces sp. by site-directed mutagenesis (2002), Protein Eng., 15, 477-484.
[Basu 2006] Basu, A.K.; Chattopadhyay, P.; Roychoudhuri, U.; Chakraborty, R. Development of cholesterol biosensor based on immobilized cholesterol esterase and cholesterol oxidase on oxygen electrode for the determination of total cholesterol in food samples (2006), Bioelectrochemistry, 70, 375-379.
[Chen 2006] Chen, Y.; Huang, H.; Cheng, Y.; Tang, T.; Liu, W. Expression of a cholesterol oxidase gene from Arthrobacter simplex in Escherichia coli and Pichia pastoris (2006), Enzyme Microb. Technol., 39, 854-860.
[Caldinelli 2005] Caldinelli, L.; Iametti, S.; Barbiroli, A.; Bonomi, F.; Fessas, D.; Molla, G.; Pilone, M.S.; Pollegioni, L. Dissecting the structural determinants of the stability of cholesterol oxidase containing covalently bound flavin (2005), J. Biol. Chem., 280, 22572-22581.
[Mahmoud 2007] Mahmoud, A.E.; Abdou, H.M.; Jwanny, E.W. Extracellular Pleurotus ostreatus cholesterol oxidase. Purification and characterization (2007), Adv. Food Sci., 29, 12-20.
[Doukyu 2008] Doukyu, N.; Shibata, K.; Ogino, H.; Sagermann, M. Purification and characterization of Chromobacterium sp. DS-1 cholesterol oxidase with thermal, organic solvent, and detergent tolerance (2008), Appl. Microbiol. Biotechnol., 80, 59-70.
[Mendes 2007] Mendes, M.V.; Recio, E.; Anton, N.; Guerra, S.M.; Santos-Aberturas, J.; Martin, J.F.; Aparicio, J.F. Cholesterol oxidases act as signaling proteins for the biosynthesis of the polyene macrolide pimaricin (2007), Chem. Biol., 14, 279-290.
[Lyubimov 2009] Lyubimov, A.Y.; Chen, L.; Sampson, N.S.; Vrielink, A. A hydrogen-bonding network is important for oxidation and isomerization in the reaction catalyzed by cholesterol oxidase (2009), Acta Crystallogr. Sect. D, 65, 1222-1231.
[Saxena 2010] Saxena, U.; Goswami, P. Silk mat as bio-matrix for the immobilization of cholesterol oxidase (2010), Appl. Biochem. Biotechnol., 162, 1122-1131.
[Doukyu 2009] Doukyu, N. Characteristics and biotechnological applications of microbial cholesterol oxidases (2009), Appl. Microbiol. Biotechnol., 83, 825-837.
[Li 2010] Li, B.; Wang, W.; Wang, F.; Wei, D. Cholesterol oxidase ChoL is a critical enzyme that catalyzes the conversion of diosgenin to 4-ene-3-keto steroids in Streptomyces virginiae IBL-14 (2010), Appl. Microbiol. Biotechnol., 85, 1831-1838.
[Fernandez de Las Heras 2011] Fernandez de Las Heras, L.; Mascaraque, V.; Garcia Fernandez, E.; Navarro-Llorens, J.M.; Perera, J.; Drzyzga, O. ChoG is the main inducible extracellular cholesterol oxidase of Rhodococcus sp. strain CECT3014 (2011), Microbiol. Res., 166, 403-418.
[Ghasemian 2009] Ghasemian, A.; Yazdi, M.; Sepehrizadeh, Z.; Yazdi, Z.; Zarrini, G. Overexpression, one-step purification, and characterization of a type II cholesterol oxidase from a local isolate Rhodococcus sp. PTCC 1633 (2009), World J. Microbiol. Biotechnol., 25, 773-779.
[Xin 2011] Xin, Y.; Yang, H.; Xia, X.; Zhang, L.; Zhang, Y.; Tong, Y.; Chen, Y.; Wang, W. Expression and comparison of recombinant cholesterol oxidases (COD) in Escherichia coli with native cholesterol oxidase expressed in Brevibacterium sp (2011), Afr. J. Biotechnol., 10, 14968-14976.
[Praveen 2011] Praveen, V.; Srivastava, A.; Tripathi, C.K. Purification and characterization of the enzyme cholesterol oxidase from a new isolate of Streptomyces sp. (2011), Appl. Biochem. Biotechnol., 165, 1414-1426.
[Kojima 2013] Kojima, K.; Kobayashi, T.; Tsugawa, W.; Ferri, S.; Sode, K. Mutational analysis of the oxygen-binding site of cholesterol oxidase and its impact on dye-mediated dehydrogenase activity (2013), J. Mol. Catal. B, 88, 41-46.
[Yao 2013] Yao, K.; Wang, F.; Zhang, H.; Wei, D. Identification and engineering of cholesterol oxidases involved in the initial step of sterols catabolism in Mycobacterium neoaurum (2013), Metab. Eng., 15, 75-87.
[Lin 2010] Lin, Y.; Fu, J.; Song, X. Purification and characterization of an extracellular cholesterol oxidase from a Bordetella species (2010), Process Biochem., 45, 1563-1569.
[Niwas 2013] Niwas, R.; Singh, V.; Singh, R.; Tripathi, D.; Tripathi, C.K. Production, purification and characterization of cholesterol oxidase from a newly isolated Streptomyces sp. (2013), World J. Microbiol. Biotechnol., 29, 2077-2085.
[Kumari 2016] Kumari, L.; Kanwar, S.S. Purification and characterization of an extracellular cholesterol oxidase of Bacillus subtilis isolated from Tiger excreta (2016), Appl. Biochem. Biotechnol., 178, 353-367 .
[Reiss 2014] Reiss, R.; Faccio, G.; Thoeny-Meyer, L.; Richter, M. Cloning, expression and biochemical characterization of the cholesterol oxidase CgChoA from Chryseobacterium gleum (2014), BMC Biotechnol., 14, 46 .
[Yehia 2015] Yehia, H.M.; Hassanein, W.A.; Ibraheim, S.M. Purification and characterisation of the extracellular cholesterol oxidase enzyme from Enterococcus hirae (2015), BMC Microbiol., 15, 178 .
[Kaur 2015] Kaur, S.; Kaur, H.; Prasad, B.; Prasher, M. Production and optimization of cholesterol oxidase from Rhodococcus species (2015), Int. J. Pharm. Pharm. Sci., 7, 265-268 .
[Doukyu 2015] Doukyu, N.; Nihei, S. Cholesterol oxidase with high catalytic activity from Pseudomonas aeruginosa Screening, molecular genetic analysis, expression and characterization (2015), J. Biosci. Bioeng., 120, 24-30 .
[Shao 2015] Shao, M.; Rao, Z.; Zhang, X.; Xu, M.; Yang, T.; Li, H.; Xu, Z.; Yang, S. Bioconversion of cholesterol to 4-cholesten-3-one by recombinant Bacillus subtilis expressing choM gene encoding cholesterol oxidase from Mycobacterium neoaurum JC-12 (2015), J. Chem. Technol. Biotechnol., 90, 1811-1820 .
[Pathak 2015] Pathak, L.; Singh, V.; Niwas, R.; Osama, K.; Khan, S.; Haque, S.; Tripathi, C.K.; Mishra, B.N. Artificial intelligence versus statistical modeling and optimization of cholesterol oxidase production by using Streptomyces sp. (2015), PLoS ONE, 10, e0137268 .
[Kasabe 2015] Kasabe, P.J.; Mali, G.T.; Dandge, P.B. Assessment of alkaline cholesterol oxidase purified from Rhodococcus sp. PKPD-CL for its halo tolerance, detergent and organic solvent stability (2015), Protein Expr. Purif., 116, 30-41 .
[Fazaeli 2018] Fazaeli, A.; Golestani, A.; Lakzaei, M.; Rasi Varaei, S.S.; Aminian, M. Expression optimization of recombinant cholesterol oxidase in Escherichia coli and its purification and characterization (2018), AMB Express, 8, 183 .
[Gadbery 2018] Gadbery, J.E.; Sampson, N.S. Use of an isotope-coded mass tag (ICMT) method to determine the orientation of cholesterol oxidase on model membranes (2018), Biochemistry, 57, 5370-5378 .
[El-Naggar 2017] El-Naggar, N.E.; Deraz, S.F.; Soliman, H.M.; El-Deeb, N.M.; El-Shweihy, N.M. Purification, characterization and amino acid content of cholesterol oxidase produced by Streptomyces aegyptia NEAE 102 (2017), BMC Microbiol., 17, 76 .
[Devi 2020] Devi, S.; Sharma, B.; Kumar, R.; Singh Kanwar, S. Purification, characterization, and biological cytotoxic activity of the extracellular cholesterol oxidase produced by Castellaniella sp. COX (2020), J. Basic Microbiol., 60, 253-267 .
[Fazaeli 2019] Fazaeli, A.; Golestani, A.; Lakzaei, M.; Rasi Varaei, S.S.; Aminian, M. Expression optimization, purification, and functional characterization of cholesterol oxidase from Chromobacterium sp. DS1 (2019), PLoS ONE, 14, e0212217 .
[Doukyu 2020] Doukyu, N.; Ishikawa, M. Cholesterol oxidase from Rhodococcus erythropolis with high specificity toward beta-cholestanol and pytosterols (2020), PLoS ONE, 15, e0241126 .
[Alapati 2020] Alapati, K.; Handanahal, S. Characterization of cholesterol oxidase from a marine Streptomyces sp. and its cytotoxicity (2020), Process Biochem., 89, 175-185 .
[Qin 2017a] Qin, H.M.; Wang, J.W.; Guo, Q.; Li, S.; Xu, P.; Zhu, Z.; Sun, D.; Lu, F. Refolding of a novel cholesterol oxidase from Pimelobacter simplex reveals dehydrogenation activity (2017), Protein Expr. Purif., 139, 1-7 .
[Qin 2017b] Qin, H.M.; Zhu, Z.; Ma, Z.; Xu, P.; Guo, Q.; Li, S.; Wang, J.W.; Mao, S.; Liu, F.; Lu, F. Rational design of cholesterol oxidase for efficient bioresolution of cholestane skeleton substrates (2017), Sci. Rep., 7, 16375 .
[Srivastava 2018] Srivastava, A.; Singh, V.; Haque, S.; Pandey, S.; Mishra, M.; Jawed, A.; Shukla, P.K.; Singh, P.K.; Tripathi, C.K.M. Response surface methodology-genetic algorithm based medium optimization, purification, and characterization of cholesterol oxidase from Streptomyces rimosus (2018), Sci. Rep., 8, 10913 .